microRNA: hsa-miR-4723-3p
Species: Mus musculus
Database: miRTarBase
Content: experimentally tested microRNA to target interactions; genes are those of the organism named

Weak evidence from HITS-CLIP聽, PMID 24038734 (1):
- Klf6 (Kruppel-like transcription factor 6)
